Egtazic Acid
Cricetulus griseus, Comparative Toxicogenomics Database, MeSH D004533

Egtazic Acid results in decreased activity of protein:
- PAM (PMID 16704972)
